Pathway: AMP biosynthesis via de novo pathway
Organism: Desulfitobacterium hafniense (strain Y51)

Class: Purine metabolism

Sub-pathway: AMP from IMP
Step 1 of 2: Adenylosuccinate synthetase, gene purA (DSY5027), UniProt Q24MC6, EC 6.3.4.4
  IMP + L-aspartate + GTP = N(6)-(1,2-dicarboxyethyl)-AMP + GDP + phosphate + 2 H(+) [RHEA:15753]
  Cofactors: Mg(2+)
  Location: Cytoplasm
  Evidence for the pathway: by sequence model
